A KEGG ortholog group

Functional classification:
* KEGG Orthology (KO) > Brite Hierarchies > Protein families: signaling and cellular processes > GTP-binding proteins
* GTP-binding proteins > Small (monomeric) G-proteins > Ras Family > Ras [OT]

This ortholog is GTPase Eras.
KEGG ortholog K17196
Symbol: ERAS

Genes in model organisms:
* Homo sapiens (human): ERAS
* Mus musculus (house mouse): Eras
* Rattus norvegicus (rat): Eras

References:
* Takahashi K et al. Role of the phosphoinositide 3-kinase pathway in mouse embryonic stem (ES) cells. Biochem Soc Trans 33:1522-5 (2005) PMID:16246160
